HNRNPC: pathway-derived functional interactions
Reactome functional interaction network. Organism: Homo sapiens.

- HNRNPC acts on [catalysis, same complex, shared input] ACIN1, AQR, BCAS2, BUD13, BUD31, C9ORF78, CACTIN, CASC3, CCAR1, CCDC12, CDC40, CDC5L, CHERP, CRNKL1, CTNNBL1, CWC15, CWC22, CWC25, CWC27, DDX41, DDX42, DDX46, DHX16, DHX35, DHX38, DHX8, DNAJC8, EIF4A3, FAM32A, FAM50A, GPATCH1, GPKOW, HSPA8, ISY1, LENG1, MAGOH, MAGOHB, MFAP1, NKAP, NSRP1, PHF5A, PLRG1, PNN, PPIE, PPIG, PPIL1, PPIL2, PPIL3, PPIL4, PPP1R8, PPWD1, PRCC, PRKRIP1, PRPF18, PRPF19, PRPF38A, PUF60, RBM17, RBM22, RBM5, RBM8A, RBMX2, RNF113A, RNPS1, SAP18, SDE2, SF3A1, SF3A2, SF3A3, SF3B1, SF3B2, SF3B3, SF3B4, SF3B5, SF3B6, SLU7, SMNDC1, SNIP1, SNRPA1, SNRPB2, SNRPN, SNW1, STEEP1, SYF2, TCERG1, U2SURP, UBL5, UPF3B, WBP4, WDR70, XAB2, YJU2, ZMAT2, ZNF830.
- HNRNPC acts on [catalysis, shared input] CWF19L2, GCFC2, TFIP11.
- HNRNPC acts on and is acted on by [catalysis, same complex, shared input] DHX15, PQBP1, SNRPB, SNRPD1, SNRPD2, SNRPD3, SNRPE, SNRPF, SNRPG, WBP11.
- HNRNPC is acted on by [catalysis] AAAS, NDC1, NUP107, NUP133, NUP153, NUP155, NUP160, NUP188, NUP205, NUP210, NUP214, NUP35, NUP37, NUP42, NUP43, NUP50, NUP54, NUP58, NUP62, NUP85, NUP88, NUP93, NUP98, POM121, POM121C, RAE1, RANBP2, SEC13, SEH1L, TPR.
- HNRNPC is acted on by [expression control] TAF1.
- HNRNPC is functionally linked, without direction, to [same complex, shared input] ALYREF, DDX23, DDX39B, DDX5, DHX9, DKC1, EFTUD2, GTF2F1, GTF2F2, HSP90AA1, HTATSF1, IK, LSM2, LSM3, LSM4, LSM5, LSM6, LSM7, LSM8, LUC7L3, MTREX, NCBP1, NCBP2, POLR2A, POLR2B, POLR2C, POLR2D, POLR2E, POLR2F, POLR2G, POLR2H, POLR2I, POLR2J, POLR2K, POLR2L, PPIH, PRP4K, PRPF3, PRPF31, PRPF4, PRPF40A, PRPF6, PRPF8, PTGES3, RBM25, RBM39, RBM42, RBM7, SART1, SF1, SMU1, SNRNP200, SNRNP27, SNRNP40, SNRNP70, SNRPA, SNRPC, SNU13, SRRM1, SRRM2, SRRT, SUGP1, TERT, TXNL4A, U2AF1, U2AF1L4, U2AF2, USP39.
- HNRNPC is functionally linked, without direction, to [same complex] CD2BP2, CLP1, CPSF1, CPSF2, CPSF3, CPSF4, CPSF6, CPSF7, CSTF1, CSTF2, CSTF2T, CSTF3, ELAVL1, ELAVL2, FIP1L1, FUS, HNRNPA0, HNRNPA1, HNRNPA2B1, HNRNPA3, HNRNPD, HNRNPF, HNRNPH1, HNRNPH2, HNRNPK, HNRNPL, HNRNPM, HNRNPR, HNRNPU, HNRNPUL1, NUDT21, PABPN1, PAPOLA, PCBP1, PCBP2, PCF11, PTBP1, RBMX, SRSF1, SRSF11, SRSF2, SRSF3, SRSF4, SRSF5, SRSF6, SRSF7, SRSF9, SYMPK, WDR33, YBX1.
- HNRNPC is functionally linked, without direction, to [shared input] SUMO1, UBE2I.